BioModels MODEL7914759868: Sachse2008_FibroblastInteractingMyocytes

Publication: PMID 17999190

This a model from the article:
Electrophysiological modeling of fibroblasts and their interaction with myocytes.
Sachse FB, Moreno AP, Abildskov JA. Ann Biomed Eng. year volume page 17999190 ,
Abstract:
Experimental studies have shown that cardiac fibroblasts are electrically inexcitable, but can contribute to electrophysiology of myocardium in various manners. The aim of this computational study was to give insights in the electrophysiological role of fibroblasts and their interaction with myocytes. We developed a mathematical model of fibroblasts based on data from whole-cell patch clamp and polymerase chain reaction (PCR) studies. The fibroblast model was applied together with models of ventricular myocytes to assess effects of heterogeneous intercellular electrical coupling. We investigated the modulation of action potentials of a single myocyte varying the number of coupled fibroblasts and intercellular resistance. Coupling to fibroblasts had only a minor impact on the myocyte's resting and peak transmembrane voltage, but led to significant changes of action potential duration and upstroke velocity. We examined the impact of fibroblasts on conduction in one-dimensional strands of myocytes. Coupled fibroblasts reduced conduction and upstroke velocity. We studied electrical bridging between ventricular myocytes via fibroblast insets for various coupling resistors. The simulations showed significant conduction delays up to 20.3 ms. In summary, the simulations support strongly the hypothesis that coupling of fibroblasts to myocytes modulates electrophysiology of cardiac cells and tissues.
This model was taken from the CellML repository and automatically converted to SBML.
The original model was: sachse, moreno, abildskov.(2008) - version05
The original CellML model was created by:
Lloyd, Catherine, May
The University of Auckland
Auckland Bioengineering Institute


Rules and equations
- d(V_membrane)/dt = (-(i_Na + i_Ca_L + i_t + i_ss + i_f + i_K1 + i_B + i_NaK + i_NaCa + i_Ca_P + i_Stim + I_inter_myo)) / Cm_membrane
- d(m_sodium_current_m_gate)/dt = (m_infinity - m_sodium_current_m_gate) / tau_m
- d(h)/dt = (h_infinity - h) / tau_h
- d(j)/dt = (j_infinity - j) / tau_j
- d(d)/dt = (d_infinity - d) / tau_d
- d(f_11)/dt = (f_11_infinity - f_11) / tau_f_11
- d(f_12)/dt = (f_12_infinity - f_12) / tau_f_12
- d(Ca_inact)/dt = (Ca_inact_infinity - Ca_inact) / tau_Ca_inact
- d(r)/dt = (r_infinity - r) / tau_r
- d(s)/dt = (s_infinity - s) / tau_s
- d(s_slow)/dt = (s_slow_infinity - s_slow) / tau_s_slow
- d(r_ss)/dt = (r_ss_infinity - r_ss) / tau_r_ss
- d(s_ss)/dt = (s_ss_infinity - s_ss) / tau_s_ss
- d(y)/dt = (y_infinity - y) / tau_y
- d(P_C1)/dt = (-k_a_plus) * (Ca_ss_intracellular_ion_concentrations / 1)^n * P_C1 + k_a_minus * P_O1
- d(P_O1)/dt = k_a_plus * (Ca_ss_intracellular_ion_concentrations / 1)^n * P_C1 - (k_a_minus * P_O1 + k_b_plus * (Ca_ss_intracellular_ion_concentrations / 1)^m_SR_Ca_release_channel * P_O1 + k_c_plus * P_O1) + k_b_minus * P_O2 + k_c_minus * P_C2
- d(P_O2)/dt = k_b_plus * (Ca_ss_intracellular_ion_concentrations / 1)^m_SR_Ca_release_channel * P_O1 - k_b_minus * P_O2
- d(P_C2)/dt = k_c_plus * P_O1 - k_c_minus * P_C2
- d(Ca_i)/dt = beta_i * (J_xfer - (J_up + J_trpn + (i_B_Ca - 2 * i_NaCa + i_Ca_P) * 1 / (2 * V_myo * F)))
- d(Na_i)/dt = (-(i_Na + i_B_Na + i_NaCa * 3 + i_NaK * 3 + i_f_Na)) * 1 / (V_myo * F)
- d(K_i)/dt = (-(i_ss + i_B_K + i_t + i_K1 + i_f_K + i_NaK * (-2))) * 1 / (V_myo * F)
- d(Ca_ss_intracellular_ion_concentrations)/dt = beta_SS * (J_rel * V_JSR / V_SS - J_xfer * V_myo / V_SS - i_Ca_L * 1 / (2 * V_SS * F))
- d(Ca_JSR)/dt = beta_JSR * (J_tr - J_rel)
- d(Ca_NSR)/dt = J_up * V_myo / V_NSR - J_tr * V_JSR / V_NSR
- d(VmReal)/dt = (-(I_Kir + I_Shkr + I_b + I_inter_fibro)) / Cm_membrane_fibro
- d(C0ShkrReal)/dt = k_v * C1Shkr - 4 * kv * C0Shkr
- d(C1ShkrReal)/dt = 2 * k_v * C2Shkr + 4 * kv * C0Shkr - (3 * kv + k_v) * C1Shkr
- d(C2ShkrReal)/dt = 3 * k_v * C3Shkr + 3 * kv * C1Shkr - (2 * kv + 2 * k_v) * C2Shkr
- d(C3ShkrReal)/dt = 4 * k_v * C4Shkr + 2 * kv * C2Shkr - (kv + 3 * k_v) * C3Shkr
- d(C4ShkrReal)/dt = k_o * OShkr + kv * C3Shkr - (ko + 4 * k_v) * C4Shkr
- d(OShkrReal)/dt = ko * C4Shkr - k_o * OShkr
- i_Stim = {stim_amplitude if time >= stim_start and time <= stim_end and time - stim_start - floor((time - stim_start) / stim_period) * stim_period <= stim_duration; otherwise 0}
- E_Na = R * T / F * ln(Na_o / Na_i)
- i_Na = g_Na * m_sodium_current_m_gate^3 * h * j * (V_membrane - E_Na)
- m_infinity = 1 / (1 + exp((V_sodium_current_m_gate + 45) / (-6.5)))
- tau_m = 0.00136 / (0.32 * (V_sodium_current_m_gate + 47.13) / (1 - exp((-0.1) * (V_sodium_current_m_gate + 47.13))) + 0.08 * exp((-V_sodium_current_m_gate) / 11))
- h_infinity = 1 / (1 + exp((V_sodium_current_h_gate + 76.1) / 6.07))
- tau_h = {0.0004537 * (1 + exp((-(V_sodium_current_h_gate + 10.66)) / 11.1)) if V_sodium_current_h_gate >= V_upper_range; otherwise 0.00349 / (0.135 * exp((-(V_sodium_current_h_gate + 80)) / 6.8) + 3.56 * exp(0.079 * V_sodium_current_h_gate) + 310000 * exp(0.35 * V_sodium_current_h_gate))}
- j_infinity = 1 / (1 + exp((V_sodium_current_j_gate + 76.1) / 6.07))
- tau_j = {0.01163 * (1 + exp((-0.1) * (V_sodium_current_j_gate + 32))) / exp((-2.535e-07) * V_sodium_current_j_gate) if V_sodium_current_j_gate >= V_upper_range; otherwise 0.00349 / ((V_sodium_current_j_gate + 37.78) / (1 + exp(0.311 * (V_sodium_current_j_gate + 79.23))) * ((-127140) * exp(0.2444 * V_sodium_current_j_gate) - 3.474e-05 * exp((-0.04391) * V_sodium_current_j_gate)) + 0.1212 * exp((-0.01052) * V_sodium_current_j_gate) / (1 + exp((-0.1378) * (V_sodium_current_j_gate + 40.14))))}
- i_Ca_L = g_Ca_L * d * ((0.9 + Ca_inact / 10) * f_11 + (0.1 - Ca_inact / 10) * f_12) * (V_membrane - E_Ca_L)
- d_infinity = 1 / (1 + exp((V_L_type_Ca_channel_d_gate + 15.3) / (-5)))
- tau_d = 0.00305 * exp((-0.0045) * (V_L_type_Ca_channel_d_gate + 7)^2) + 0.00105 * exp((-0.002) * (V_L_type_Ca_channel_d_gate - 18)^2) + 0.00025
- f_11_infinity = 1 / (1 + exp((V_L_type_Ca_channel_f_11_gate + 26.7) / 5.4))
- tau_f_11 = 0.105 * exp(-((V_L_type_Ca_channel_f_11_gate + 45) / 12)^2) + 0.04 / (1 + exp((-V_L_type_Ca_channel_f_11_gate + 25) / 25)) + 0.015 / (1 + exp((V_L_type_Ca_channel_f_11_gate + 75) / 25)) + 0.0017
- f_12_infinity = 1 / (1 + exp((V_L_type_Ca_channel_f_12_gate + 26.7) / 5.4))
- tau_f_12 = 0.041 * exp(-((V_L_type_Ca_channel_f_12_gate + 47) / 12)^2) + 0.08 / (1 + exp((V_L_type_Ca_channel_f_12_gate + 55) / (-5))) + 0.015 / (1 + exp((V_L_type_Ca_channel_f_12_gate + 75) / 25)) + 0.0017
- Ca_inact_infinity = 1 / (1 + Ca_ss_L_type_Ca_channel_Ca_inact_gate / 0.01)
- E_K = R * T / F * ln(K_o / K_i)
- i_t = g_t * r * (a * s + b * s_slow) * (V_membrane - E_K)
- r_infinity = 1 / (1 + exp((V_Ca_independent_transient_outward_K_current_r_gate + 10.6) / (-11.42)))
- tau_r = 1 / (45.16 * exp(0.03577 * (V_Ca_independent_transient_outward_K_current_r_gate + 50)) + 98.9 * exp((-0.1) * (V_Ca_independent_transient_outward_K_current_r_gate + 38)))
- s_infinity = 1 / (1 + exp((V_Ca_independent_transient_outward_K_current_s_gate + 45.3) / 6.8841))
- tau_s = 0.35 * exp(-((V_Ca_independent_transient_outward_K_current_s_gate + 70) / 15)^2) + 0.035
- s_slow_infinity = 1 / (1 + exp((V_Ca_independent_transient_outward_K_current_s_slow_gate + 45.3) / 6.8841))
- tau_s_slow = 3.7 * exp(-((V_Ca_independent_transient_outward_K_current_s_slow_gate + 70) / 30)^2) + 0.035
- i_ss = g_ss * r_ss * s_ss * (V_membrane - E_K)
- r_ss_infinity = 1 / (1 + exp((V_steady_state_outward_K_current_r_ss_gate + 11.5) / (-11.82)))
- tau_r_ss = 10 / (45.16 * exp(0.03577 * (V_steady_state_outward_K_current_r_ss_gate + 50)) + 98.9 * exp((-0.1) * (V_steady_state_outward_K_current_r_ss_gate + 38)))
- s_ss_infinity = 1 / (1 + exp((V_steady_state_outward_K_current_s_ss_gate + 87.5) / 10.3))
- tau_s_ss = 2.1
- i_K1 = (48 / (exp((V_membrane + 37) / 25) + exp((V_membrane + 37) / (-25))) + 10) * 0.001 / (1 + exp((V_membrane - (E_K + 76.77)) / (-17))) + g_K1 * (V_membrane - (E_K + 1.73)) / ((1 + exp(1.613 * F * (V_membrane - (E_K + 1.73)) / (R * T))) * (1 + exp((K_o - 0.9988) / (-0.124))))
- f_K = 1 - f_Na
- i_f_Na = g_f * y * f_Na * (V_membrane - E_Na)
- i_f_K = g_f * y * f_K * (V_membrane - E_K)
- i_f = i_f_Na + i_f_K
- y_infinity = 1 / (1 + exp((V_hyperpolarisation_activated_current_y_gate + 138.6) / 10.48))
- tau_y = 1 / (0.11885 * exp((V_hyperpolarisation_activated_current_y_gate + 80) / 28.37) + 0.5623 * exp((V_hyperpolarisation_activated_current_y_gate + 80) / (-14.19)))
- E_Ca = 0.5 * R * T / F * ln(Ca_o / Ca_i)
- i_B_Na = g_B_Na * (V_membrane - E_Na)
- i_B_Ca = g_B_Ca * (V_membrane - E_Ca)
- i_B_K = g_B_K * (V_membrane - E_K)
- i_B = i_B_Na + i_B_Ca + i_B_K
- sigma = (exp(Na_o / 67.3) - 1) / 7
- i_NaK = i_NaK_max * 1 / (1 + 0.1245 * exp((-0.1) * V_membrane * F / (R * T)) + 0.0365 * sigma * exp((-V_membrane) * F / (R * T))) * K_o / (K_o + K_m_K) * 1 / (1 + (K_m_Na / Na_i)^1.5)
- i_Ca_P = i_Ca_P_max * Ca_i / (Ca_i + 0.0004)
- i_NaCa = K_NaCa * (Na_i^3 * Ca_o * exp(0.03743 * V_membrane * gamma_NaCa) - Na_o^3 * Ca_i * exp(0.03743 * V_membrane * (gamma_NaCa - 1))) / (1 + d_NaCa * (Ca_i * Na_o^3 + Ca_o * Na_i^3))
- J_rel = v1 * (P_O1 + P_O2) * (Ca_JSR - Ca_ss_intracellular_ion_concentrations)
- fb = (Ca_i / K_fb)^N_fb
- rb = (Ca_NSR / K_rb)^N_rb
- J_up = K_SR * (Vmaxf * fb - Vmaxr * rb) / (1 + fb + rb)
- J_tr = (Ca_NSR - Ca_JSR) / tau_tr
- J_xfer = (Ca_ss_intracellular_ion_concentrations - Ca_i) / tau_xfer
- J_HTRPNCa = k_htrpn_plus * Ca_i * (HTRPN_tot - HTRPNCa) - k_htrpn_minus * HTRPNCa
- J_LTRPNCa = k_ltrpn_plus * Ca_i * (LTRPN_tot - LTRPNCa) - k_ltrpn_minus * LTRPNCa
- J_trpn = J_HTRPNCa + J_LTRPNCa
- beta_i = 1 / (1 + CMDN_tot * K_mCMDN / (K_mCMDN + Ca_i)^2 + EGTA_tot * K_mEGTA / (K_mEGTA + Ca_i)^2)
- beta_SS = 1 / (1 + CMDN_tot * K_mCMDN / (K_mCMDN + Ca_ss_intracellular_ion_concentrations)^2)
- beta_JSR = 1 / (1 + CSQN_tot * K_mCSQN / (K_mCSQN + Ca_JSR)^2)
- V_fibro = {1e-07 if abs(VmReal) < 1e-07; otherwise VmReal}
- I_Kir = GKir * OKir * sqrt(K_o * 0.001) * (V_fibro - EK)
- OKir = 1 / (aKir + exp(bKir * (V_fibro - EK) * F / (R * T)))
- EK = R * T / F * ln(K_o / K_i)
- I_Shkr = PShkr * OShkr * V_fibro * F^2 / (R * T) * (K_i - K_o * exp((-V_fibro) * F / (R * T))) / (1 - exp((-V_fibro) * F / (R * T)))
- C0Shkr = {0 if C0ShkrReal < 0; 1 if C0ShkrReal > 1; otherwise C0ShkrReal}
- C1Shkr = {0 if C1ShkrReal < 0; 1 if C1ShkrReal > 1; otherwise C1ShkrReal}
- C2Shkr = {0 if C2ShkrReal < 0; 1 if C2ShkrReal > 1; otherwise C2ShkrReal}
- C3Shkr = {0 if C3ShkrReal < 0; 1 if C3ShkrReal > 1; otherwise C3ShkrReal}
- C4Shkr = {0 if C4ShkrReal < 0; 1 if C4ShkrReal > 1; otherwise C4ShkrReal}
- OShkr = {0 if OShkrReal < 0; 1 if OShkrReal > 1; otherwise OShkrReal}
- kv = kv0 * exp(V_fibro * zv * F / (R * T))
- k_v = k_v0 * exp(V_fibro * z_v * F / (R * T))
- I_b = Gb * (V_fibro - Eb)
- I_inter_fibro = 1000000 * (V_fibro - V_membrane) / R_mf
- I_inter_myo = (-1) * I_inter_fibro * number_of_fibroblasts

Parameters
V_membrane (V) = -80.5015 millivolt; R = 8314.5 millijoule per mole kelvin; T = 295 kelvin; F = 96487 coulomb per mole; Cm_membrane (Cm) = 0.0001 microF; stim_start = 0.01 second; stim_end = 10 second; stim_period = 1 second; stim_duration = 0.001 second; stim_amplitude = -5 nanoA; g_Na = 0.8 microS; m_sodium_current_m_gate (m) = 0.00416411
V_sodium_current_m_gate (V) millivolt; time_sodium_current_m_gate (time) second; h = 0.673561; V_sodium_current_h_gate (V) millivolt; V_upper_range = -40 millivolt; time_sodium_current_h_gate (time) second; j = 0.672936; V_sodium_current_j_gate (V) millivolt; time_sodium_current_j_gate (time) second; g_Ca_L = 0.031 microS; E_Ca_L = 65 millivolt; d = 2.17108e-06
V_L_type_Ca_channel_d_gate (V) millivolt; time_L_type_Ca_channel_d_gate (time) second; f_11 = 0.999953; V_L_type_Ca_channel_f_11_gate (V) millivolt; time_L_type_Ca_channel_f_11_gate (time) second; f_12 = 0.999953; V_L_type_Ca_channel_f_12_gate (V) millivolt; time_L_type_Ca_channel_f_12_gate (time) second; Ca_inact = 0.99131; tau_Ca_inact = 0.009 second; V_L_type_Ca_channel_Ca_inact_gate (V) millivolt; time_L_type_Ca_channel_Ca_inact_gate (time) second
Ca_ss_L_type_Ca_channel_Ca_inact_gate (Ca_ss) millimolar; g_t = 0.035 microS; a = 0.886; b = 0.114; r = 0.00219152; V_Ca_independent_transient_outward_K_current_r_gate (V) millivolt; time_Ca_independent_transient_outward_K_current_r_gate (time) second; s = 0.984254; V_Ca_independent_transient_outward_K_current_s_gate (V) millivolt; time_Ca_independent_transient_outward_K_current_s_gate (time) second; s_slow = 0.64212; V_Ca_independent_transient_outward_K_current_s_slow_gate (V) millivolt
time_Ca_independent_transient_outward_K_current_s_slow_gate (time) second; g_ss = 0.007 microS; r_ss = 0.00290717; V_steady_state_outward_K_current_r_ss_gate (V) millivolt; time_steady_state_outward_K_current_r_ss_gate (time) second; s_ss = 0.314277; V_steady_state_outward_K_current_s_ss_gate (V) millivolt; time_steady_state_outward_K_current_s_ss_gate (time) second; g_K1 = 0.024 microS; g_f = 0.00145 microS; f_Na = 0.2; y = 0.00357871
V_hyperpolarisation_activated_current_y_gate (V) millivolt; time_hyperpolarisation_activated_current_y_gate (time) second; g_B_Na = 8.015e-05 microS; g_B_Ca = 3.24e-05 microS; g_B_K = 0.000138 microS; i_NaK_max = 0.08 nanoA; K_m_K = 1.5 millimolar; K_m_Na = 10 millimolar; i_Ca_P_max = 0.004 nanoA; K_NaCa = 9.984e-06 nanoA millimolar 4; d_NaCa = 0.0001 millimolar 4; gamma_NaCa = 0.5
v1 = 1800 per second; k_a_plus = 1.215e+13 per second; k_a_minus = 576 per second; k_b_plus = 4.05e+09 per second; k_b_minus = 1930 per second; k_c_plus = 100 per second; k_c_minus = 0.8 per second; P_O1 = 0.000432755; P_O2 = 6.06254e-10; P_C1 = 0.634823; P_C2 = 0.364747; n = 4
m_SR_Ca_release_channel (m) = 3; K_fb = 0.000168 millimolar; K_rb = 3.29 millimolar; Vmaxf = 0.04 millimolar per second; Vmaxr = 0.9 millimolar per second; K_SR = 1; N_fb = 1.2; N_rb = 1; tau_tr = 0.0005747 second; tau_xfer = 0.0267 second; HTRPNCa = 0.13943 millimolar; LTRPNCa = 0.0051619 millimolar
HTRPN_tot = 0.14 millimolar; LTRPN_tot = 0.07 millimolar; k_htrpn_plus = 200000 per millimolar per second; k_htrpn_minus = 0.066 per second; k_ltrpn_plus = 40000 per millimolar per second; k_ltrpn_minus = 40 per second; Na_i = 10.7352 millimolar; Ca_i = 7.90135e-05 millimolar; K_i = 139.275 millimolar; Ca_ss_intracellular_ion_concentrations (Ca_ss) = 8.73721e-05 millimolar; Ca_JSR = 0.0660795 millimolar; Ca_NSR = 0.0660074 millimolar
V_myo = 9.36e-06 micro litre; V_JSR = 5.6e-07 micro litre; V_NSR = 5.04e-06 micro litre; V_SS = 1.2e-08 micro litre; K_mCMDN = 0.00238 millimolar; K_mCSQN = 0.8 millimolar; K_mEGTA = 0.00015 millimolar; CMDN_tot = 0.05 millimolar; CSQN_tot = 15 millimolar; EGTA_tot = 10 millimolar; Na_o = 140 millimolar; Ca_o = 1.2 millimolar
K_o = 5.4 millimolar; Cm_membrane_fibro (Cm) = 4.5e-06 microF; VmReal = -80 millivolt; GKir = 0.001 microS; aKir = 0.94; bKir = 1.26; PShkr = 5.4e-09 microlitre per second; C0ShkrReal = 0.911; C1ShkrReal = 0.0857; C2ShkrReal = 0.00302; C3ShkrReal = 4.74e-05; C4ShkrReal = 2.79e-07
OShkrReal = 0; kv0 = 30 per second; zv = 1.28; k_v0 = 2 per second; z_v = -1.53; ko = 77 per second; k_o = 18 per second; Gb = 6.9e-06 microS; Eb = 0 millivolt; R_mf = 1e+08 ohm; number_of_fibroblasts = 1